MNXR129389: carbamate kinase

Reaction: CTP (MNXM1103718) + carbamate (MNXM742) = carbamoyl phosphate (MNXM138) + CDP
Not balanced or not checked.
Compounds:
- CTP (MNXM1103718; chebi:37563), C9H12N3O14P3, charge -4, SMILES NC1=NC(=O)N([C@@H]2O[C@H](COP(=O)([O-])OP(=O)([O-])OP(=O)([O-])[O-])[C@@H](O)[C@H]2O)C=C1
- carbamate (MNXM742; chebi:13941), CH2NO2, charge -1, SMILES [H]N([H])C(=O)[O-]
- carbamoyl phosphate (MNXM138; chebi:58228), CH2NO5P, charge -2, SMILES [H]N([H])C(=O)OP(=O)([O-])[O-]
- CDP (named as in the source reaction)
EC numbers: 2.7.2.2 (carbamate kinase)

The same reaction in each source database:
- SABIO-RK 10045: CDP + Carbamoyl phosphate = CTP + Carbamate
